EphA2–YES1–ANXA2 pathway in GC growth and progression
EphA2–YES1–ANXA2 pathway promotes gastric cancer progression and metastasis. Linfeng Mao, et al. Oncogene. 2021;40(20):3610-3623. PMC8134040, F7

EphA2 interacts with YES1 and phosphorylates YES1 at Tyr426 site that results in YES1 activation. Activated YES1 interacts with ANXA2 andphosphorylates ANXA2 at Tyr24 site that induces ANXA2 activation and increases ANXA2 nuclear distribution, leading to activation of the tumorpromoting transcription factors (such as Myc, Stat3, Stat6) that promotes GC invasion and metastasis.

Possible Homo sapiens genes, matched automatically to the figure's text: EPHA2, YES1, ANXA2, MYC, STAT3
Possible Mus musculus genes, matched automatically to the figure's text: Epha2, Yes1, Anxa2, Myc, Stat3
